Pentose phosphate pathway in Rhodospirillum centenum (strain ATCC 51521 / SW)

Class: Carbohydrate degradation

Sub-pathway: D-glyceraldehyde 3-phosphate and beta-D-fructose 6-phosphate from D-ribose 5-phosphate and D-xylulose 5-phosphate (non-oxidative stage)
Step 2 of 3: Transaldolase, gene tal (RC1_2255), UniProt B6IPE0, EC 2.2.1.2
  D-sedoheptulose 7-phosphate + D-glyceraldehyde 3-phosphate = D-erythrose 4-phosphate + beta-D-fructose 6-phosphate [RHEA:17053]
  Location: Cytoplasm
  Function: Transaldolase involved in the non-oxidative phase in the pentose phosphate pathway. Catalyzes the reversible conversion of sedoheptulose-7-phosphate and D-glyceraldehyde 3-phosphate into erythrose-4-phosphate and beta-D-fructose 6-phosphate. Transaldolase is important for the balance of metabolites in the pentose-phosphate pathway.
  Evidence for the pathway: by sequence model
